STX18-AS1 (Homo sapiens): relations recorded in Comparative Toxicogenomics Database

STX18-AS1 is affected by O-methyleugenol [PMID 32234424]; aflatoxin B1 [PMID 30157460]; methotrexate [PMID 24449571]; nickel atom [PMID 25583101].